PIP4K2B (phosphatidylinositol-5-phosphate 4-kinase, type II, beta)
Signalling relations curated in SPIKE. Organism: Homo sapiens.

- Interacts with: TNFRSF1A (IP) [PMID 16713569]; BTK [PMID 15046600]; UBQLN4 (IP) [PMID 16713569]; RNPS1 (Y2H) [PMID 17145710]